MNXR159567: Dodecanoyl acyl carrier proteinmalonyl acyl carrier protein C acyltransferase

Reaction: 3 Oxotetradecanoyl acyl carrier protein (MNXM1091934) + Acyl carrier Protein (MNXM1092519) + CO2 (MNXM13) = Dodecanoyl acyl carrier protein (MNXM1092826) + Malonyl acyl carrier protein (MNXM1093341)
Not balanced or not checked.
Compounds:
- 3 Oxotetradecanoyl acyl carrier protein (MNXM1091934; biggM:3oxtdacp)
- Acyl carrier Protein (MNXM1092519; biggM:acp)
- CO2 (MNXM13; chebi:16526), CO2, charge 0, SMILES O=C=O
- Dodecanoyl acyl carrier protein (MNXM1092826; biggM:ddeacp)
- Malonyl acyl carrier protein (MNXM1093341; biggM:malacp)

The same reaction in each source database:
- BiGG MCMAT6 (Dodecanoyl acyl carrier proteinmalonyl acyl carrier protein C acyltransferase): CO2 CO2 + 3 Oxotetradecanoyl acyl carrier protein + Acyl carrier Protein = H+ + Dodecanoyl acyl carrier protein + Malonyl acyl carrier protein
